# AKNA (AT-hook transcription factor)

Organism: Homo sapiens
Source: CollecTRI2
Regulator class: DNA-binding transcription factor
Content: signed links from curated resources and from text mining of abstracts (ExTRI2); counts in brackets are statements of an increase or a decrease

Activated targets (3):
- CD40 (CD40 molecule): ExTRI2, GOA (2 up, 0 down); PMID 11268217, 30562965, 34827707, 15869410
- CD80 (CD80 molecule): ExTRI2; PMID 36835622
- IL2 (interleukin 2): ExTRI2 (2 up, 0 down); PMID 36835622

Targets with no sign in the literature, given a positive sign by the database's default rules (1):
- CD40LG (CD40 ligand): ExTRI2; PMID 11268217, 34827707
